Left side:
- luteolin [luteolin-7-olate]: CHEBI:57545; formula C15H9O6, charge -1; SMILES O=c1cc(-c2ccc(O)c(O)c2)oc2cc([O-])cc(O)c12
- S-adenosyl-L-methionine [S-adenosyl-L-methionine zwitterion]: CHEBI:59789; formula C15H23N6O5S, charge 1; SMILES C[S+](CC[C@H]([NH3+])C(=O)[O-])C[C@H]1O[C@@H](n2cnc3c(N)ncnc32)[C@H](O)[C@@H]1O
Right side:
- luteolin 7-methyl ether [luteolin-5-olate 7-methyl ether]: CHEBI:192705; formula C16H11O6, charge -1; SMILES COc1cc([O-])c2c(=O)cc(-c3ccc(O)c(O)c3)oc2c1
- S-adenosyl-L-homocysteine [S-adenosyl-L-homocysteine zwitterion]: CHEBI:57856; formula C14H20N6O5S, charge 0; SMILES Nc1ncnc2c1ncn2[C@@H]1O[C@H](CSCC[C@H]([NH3+])C(=O)[O-])[C@@H](O)[C@H]1O
- H(+) [hydron]: CHEBI:15378; formula H, charge 1; SMILES [H+]
Reaction SMILES (left to right): O=C1C=C(C2=CC=C(O)C(O)=C2)OC2=CC([O-])=CC(O)=C12.C[S+](CC[C@H]([NH3+])C(=O)[O-])C[C@H]1O[C@@H](N2C=NC3=C2N=CN=C3N)[C@H](O)[C@@H]1O>>COC1=CC2=C(C(=O)C=C(C3=CC(O)=C(O)C=C3)O2)C([O-])=C1.NC1=NC=NC2=C1N=CN2[C@@H]1O[C@H](CSCC[C@H]([NH3+])C(=O)[O-])[C@@H](O)[C@H]1O.[H+]
Status: approved, chemically balanced.

Enzymes curated in Swiss-Prot (4 proteins, 2 organisms):
- Mentha piperita (Peppermint) (Mentha aquatica x Mentha spicata): OMT1B, Flavonoid 7-O-methyltransferase 1B (Q6VMW1; physiological direction left-to-right; experimental; PMID:14697269); OMT1A, Flavonoid 7-O-methyltransferase 1A (Q6VMW2; physiological direction left-to-right; experimental; PMID:14697269)
- Ocimum basilicum (Sweet basil): FOMT1, Flavonoid 7-O-methyltransferase 1 (K0I977; physiological direction left-to-right; experimental; PMID:22923679); FOMT2, Flavonoid 7-O-methyltransferase 2 (K0II72; physiological direction left-to-right; experimental; PMID:22923679)

Literature: PMID:22923679, PMID:14697269

These participants make up RHEA:73075: luteolin + S-adenosyl-L-methionine = luteolin 7-methyl ether + S-adenosyl-L-homocysteine + H(+)
